Caption: The BarA/UvrY and PQQ regulatory cascades of R. aquatilis HX2 were adopted as described [–].
Paper: CsrB, a noncoding regulatory RNA, is required for BarA-dependent expression of biocontrol traits in Rahnella aquatilis HX2. Li Mei, et al. PLoS One. 2017;12(11):e0187492. PMC5665550, F5
Pathway figure: CsrB, a noncoding regulatory RNA, is required for BarA-dependent expression of biocontrol traits in Rahnella aquatilis HX2
